Organism: Bacillus subtilis 168
Source: SubtiWiki

Activated targets (3):
Operon gutB-gutP-fruC
  - gutB (BSU_06150), D-sorbitol dehydrogenase
  - gutP (BSU_06160), glucitol permease
  - fruC (BSU_06170), fructokinase

Regulon: gutR regulon
transcription activator
Regulator gene: transcriptional regulator of the glucitol operon
Function: regulation of glucitol utilization
Locus: BSU_06140
